YML108W (SGD:S000004576)
Organism: Saccharomyces cerevisiae S288C
Type: Gene Ontology causal activity model

Annotated activities:
- YML108W has no recorded biological process [no data found: GO_REF:0000015]
- YML108W has no recorded molecular function [no data found: GO_REF:0000015]
Other statements:
- YML108W (located in cytoplasm) [high throughput direct assay: PMID 22842922]
- YML108W (located in nucleus) [high throughput direct assay: PMID 22842922]